MNXR202759: reaction in the MetaNetX namespace

Reaction: 2-Dehydro-D-glucose + L-leucine + H2O2 = N-(1-deoxy-beta-D-fructopyranos-1-yl)-L-leucine + O2 + H2O
Mass and charge balanced.
Compounds:
- 2-Dehydro-D-glucose (MNXM1104378; keggC:C02779), C6H10O6, charge 0, SMILES O=C1[C@H](O)O[C@H](CO)[C@@H](O)[C@@H]1O
- L-leucine (MNXM1106761; chebi:57427), C6H13NO2, charge 0, SMILES CC(C)C[C@H]([NH3+])C(=O)[O-]
- H2O2 (MNXM732620; chebi:16240), H2O2, charge 0, SMILES [H]OO[H]
- N-(1-deoxy-beta-D-fructopyranos-1-yl)-L-leucine (MNXM1409469; chebi:228155), C12H23NO7, charge 0, SMILES CC(C)C[C@H]([NH2+]C[C@@]1(O)OC[C@@H](O)[C@@H](O)[C@@H]1O)C(=O)[O-]
- O2 (MNXM735438; chebi:15379), O2, charge 0, SMILES O=O
- H2O (WATER; mnx:WATER), H2O, charge 0, SMILES [H]O[H]

The same reaction in each source database:
- Rhea 77867: N-(1-deoxy-beta-D-fructopyranos-1-yl)-L-leucine + O2 + H2O = 2-dehydro-D-glucose + L-leucine + H2O2
